hsa-miR-26a-5p
Homo sapiens, DIANA-TarBase

Experimentally supported targets (562):
AAK1, ABCF1, ABHD2, ABL2, ACAT2, ACSL1, ACSL4, ACTR3, ACVR1, ADAR, ADM, AFTPH, AGPAT3, AHNAK, AIMP1, AKAP8, ALCAM, ALDH9A1, ALG9, ANKRD10, ANKRD11, ANKRD52, ANP32B, AP2B1, AP2M1,
APP, ARHGAP1, ARHGAP35, ARHGEF12, ARSJ, ASAP1, ASCC3, ATP13A3, ATP1B1, ATP9A, B3GNT2, BACE2, BAG3, BARD1, BAZ1A, BLOC1S2, BNC2, BOD1, BORA, BRD2, BTAF1, BTBD10, BTBD3, BTG1, C18orf54,
C19orf48P, C1GALT1, C2CD2, C2orf69, C5orf24, C6orf62, CAB39L, CACNB4, CAMKV, CAMSAP1, CAND1, CAP1, CAPN1, CAPN2, CASZ1, CBX5, CCDC14, CCDC28A, CCDC43, CCND2, CCNT2, CD200, CD59, CD82, CD93,
CDC27, CDC50A, CDK6, CDK8, CDKN1A, CEACAM6, CELF1, CEP20, CFL2, CHAC1, CHD2, CHD4, CHFR, CHIC1, CHML, CHORDC1, CHST2, CHSY1, CIP2A, CKAP4, CLEC14A, CLTC, CMPK1, CNOT4, COG5,
COG8, COL12A1, COL19A1, COL4A2, COPS2, COPS4, CORO1C, COX10, COX4I1, CPD, CPEB3, CPSF7, CREBL2, CREBRF, CREBZF, CRIM1, CSRNP2, CTBP1, CTIF, CTNNAL1, CTNND1, CTR9, CTTN, CWC25, CXADR,
DAAM1, DAD1, DCAF12, DCBLD1, DCTN5, DDI2, DDX17, DDX3X, DDX3Y, DDX5, DDX6, DENND4A, DENND6A, DEXI, DHCR24, DIAPH1, DIAPH2, DLG5, DNMT3B, DOCK7, DOCK9, DSEL, DSG2, DST, DYNC1H1,
DYRK1A, E2F7, EAPP, EEF1B2, EEF2, EFEMP1, EFTUD2, EIF1, EIF2AK3, EIF3D, EIF4A2, EIF4G2, ELMO1, ELP1, EML4, ENSG00000255103, EP300, EP400, EPAS1, EPC2, EPG5, EPHA2, EPS15, ERGIC1, ETF1,
ETS2, ETV3, EZH2, FAM32A, FAM78A, FBN2, FBXL20, FBXO11, FBXO21, FER, FNIP2, FOCAD, FUS, FXR1, FZD3, GALNT10, GAN, GBP3, GDAP1, GGA3, GGCX, GGNBP2, GIMAP4, GJA1, GMDS,
GMFB, GNB1, GNG11, GNL2, GPR107, GPR180, GRHL2, GRK3, GSE1, GSK3B, GSPT1, GTF2I, H3-3B, H3-5, H4C16, HARS2, HAUS1, HEATR5B, HECTD4, HIPK2, HLTF, HMGA1, HMGA2, HMGN1, HNRNPA0,
HNRNPU, HNRNPUL1, HOXA9, HSPA13, HSPA8, HSPA9, HTATIP2, HUWE1, IARS1, IBTK, ICE1, IDH1, IFRD1, IGF1R, IGF2R, IL24, INHBA, IPO5, IPO7, IPPK, IRF2, IRF4, ITGA6, ITGB3, JAK1,
JUN, KBTBD2, KCNE4, KHDRBS1, KIF2A, KIF5C, KLF12, KLHL15, KLHL42, KMT2A, KMT2C, KMT2D, KPNA2, KPNA6, KTN1, KYNU, LANCL1, LARP1, LARP4B, LASP1, LDAF1, LENG8, LIX1L, LMAN1, LRRC1,
LUZP1, MACF1, MANSC1, MAP1B, MAP2, MAPKAP1, MAT2A, MCL1, MDH1, MED31, MESD, MEX3C, MFHAS1, MGAT2, MIB1, MKNK2, MMP14, MMP16, MMRN1, MRPL15, MRPL2, MSH6, MT-CO1, MTAP, MTMR4,
MTMR9, MTPN, MTX2, MYC, MYH10, MYOF, NAP1L1, NAP1L5, NCOA2, NCOA4, NDEL1, NFIB, NOL10, NOP9, NPEPPS, NR1D2, NRAS, NRP1, NSUN2, NTN4, NUAK2, NUCKS1, NUP210, ODR4, OGT,
OSBPL8, OTUD1, OTUD4, PAK1, PARP14, PBRM1, PCBP2, PDE8A, PDGFC, PDHX, PDIA6, PDZD8, PECAM1, PELI2, PFKFB2, PGAP1, PGRMC2, PHAF1, PHB2, PHLDA1, PHLDB2, PHYHIPL, PIGT, PIK3C2A, PIK3C3,
PIKFYVE, PIM1, PIM3, PIP4K2B, PISD, PLXND1, PMFBP1, PNO1, POFUT1, PON2, POU2F1, PPFIA1, PPP1R8, PPP4R3B, PPP6R2, PRDX3, PRKDC, PRP4K, PRPF40A, PRRC2B, PRSS23, PRUNE2, PSMB2, PSME4, PTEN,
PTGES3, PTGS2, PTP4A2, PTPN1, PTPN12, PTPN3, PTX3, PWWP3A, PXDC1, QKI, RAB21, RAB3B, RABGAP1, RAI14, RANBP9, RAPGEF5, RASSF2, RASSF3, RBM12, RBPJ, RCBTB1, RCOR1, RDH14, REEP3, REEP4,
RETREG2, RFWD3, RHOB, RHOU, RNF213, ROCK2, RPL13, RPL37, RRM1, RSF1, RSRC2, RSU1, RTN3, RTRAF, RYBP, S100PBP, SACK1D, SACS, SAP30BP, SASH3, SATB1, SCAMP1, SCD, SDR39U1, SEC24A,
SEC24C, SELENOT, SEMA6D, SERBP1, SERINC1, SERP1, SETX, SF3B1, SF3B3, SFMBT1, SFPQ, SGMS2, SH3GLB1, SHE, SHFL, SKI, SKP1, SLC16A12, SLC19A2, SLC20A1, SLC23A2, SLC25A13, SLC38A2, SLC5A3, SLC7A11,
SLC7A2, SMAD1, SMARCA5, SMC4, SMG1, SMURF2, SNX14, SNX16, SOCS3, SOCS5, SOX4, SOX7, SP1, SPCS3, SPSB1, SPTBN1, SRF, SRGAP1, SRP72, SRP9, SRPX, SSH2, STAT3, STIP1, STK4,
STMN1, STYX, SUB1, TAB2, TACC2, TAF13, TAF8, TBC1D30, TBC1D4, TBL1XR1, TCP11L1, TENT4A, TENT5C, TET1, TET3, TFIP11, TGS1, TLCD4, TMBIM4, TMCC1, TMEM132D, TMF1, TNPO1, TNRC6A, TNRC6B,
TNS3, TOGARAM1, TOMM20, TPP1, TPX2, TRAP1, TRAPPC4, TRIM14, TRIM24, TRIM25, TRIM33, TSG101, TSPAN13, TSPAN9, TSPYL1, TTN, TXN, TXNL1, TXNRD1, UBE2A, UBE2D3, UBN2, UBR3, UBR4, UBXN7,
UFL1, UGDH, UHMK1, ULK1, USP10, USP25, USP9X, VASP, VDAC1, VGLL4, VMA21, VPS13A, VPS13C, WDFY2, WDFY3, WDR26, WDR33, WEE1, WWTR1, YPEL3, YTHDF3, YWHAE, YY1, ZBTB33, ZDHHC20,
ZEB1, ZFP36L1, ZFP36L2, ZMIZ1, ZNF410, ZNF462, ZNF521, ZNF605, ZNF621, ZNF770, ZSWIM6, ZYG11B
